Organism: Salmonella enteritidis PT4 (strain P125109)

Sub-pathway: ppGpp from GTP
Step 2 of 2: Guanosine-5'-triphosphate,3'-diphosphate pyrophosphatase, gene gppA (SEN3719), UniProt B5QVH1, EC 3.6.1.40
  guanosine 3'-diphosphate 5'-triphosphate + H2O = guanosine 3',5'-bis(diphosphate) + phosphate + H(+) [RHEA:13073]
  Function: Catalyzes the conversion of pppGpp to ppGpp. Guanosine pentaphosphate (pppGpp) is a cytoplasmic signaling molecule which together with ppGpp controls the 'stringent response', an adaptive process that allows bacteria to respond to amino acid starvation, resulting in the coordinated regulation of numerous cellular activities.
  Evidence for the pathway: by sequence model

Pathway: ppGpp biosynthesis (purine metabolism) in Salmonella enteritidis PT4 (strain P125109).
